Lamivudine
Homo sapiens, Comparative Toxicogenomics Database, MeSH D019259

Lamivudine results in decreased expression of protein:
- ACTA2, COL3A1 (PMID 11738102)
- TGFB1, TIMP1 (PMID 15309715)

Lamivudine results in decreased expression of mRNA:
- CCNA2, CCND2, CCNE2, CDKN1A (PMID 15784690)

Lamivudine results in increased expression of protein:
- BNIP3L (PMID 23640862)
- IFNG (PMID 16250037)
- MMP1 (PMID 15309715)

Lamivudine results in increased expression of mRNA:
- DDIT3 (PMID 15784690)
- SLC6A4 (PMID 16476009)

Lamivudine binds to protein:
- ALB (PMID 15814459)

Lamivudine results in increased secretion of protein:
- EDN1 (PMID 23640862)

Lamivudine results in decreased phosphorylation of protein:
- NOS3 (PMID 23640862)

Interactions in context:
- [Zidovudine co-treated with Lamivudine] results in decreased expression of AFAP1 mRNA (PMID 15784690)
- [Zidovudine co-treated with Lamivudine] results in increased expression of ASNS mRNA (PMID 15784690)
- [Zidovudine co-treated with Lamivudine] results in increased expression of ASS1 mRNA (PMID 15784690)
- [Zidovudine co-treated with Lamivudine] results in increased expression of ATF3 mRNA (PMID 15784690)
- [Zidovudine co-treated with Lamivudine] results in increased expression of CARS1 mRNA (PMID 15784690)
- [Zidovudine co-treated with Lamivudine] results in increased expression of CASP5 mRNA (PMID 15784690)
- [Zidovudine co-treated with Lamivudine] results in decreased expression of CCNA2 mRNA (PMID 15784690)
- [Zidovudine co-treated with Lamivudine] results in decreased expression of CCNC mRNA (PMID 15784690)
- [Zidovudine co-treated with Lamivudine] results in increased expression of CCND1 mRNA (PMID 15784690)
- [Zidovudine co-treated with Lamivudine] results in decreased expression of CCND2 mRNA (PMID 15784690)
- [Zidovudine co-treated with Lamivudine] results in decreased expression of CCNE2 mRNA (PMID 15784690)
- [Zidovudine co-treated with Lamivudine] results in increased expression of CD44 mRNA (PMID 15784690)
- [Zidovudine co-treated with Lamivudine] results in decreased expression of CD83 mRNA (PMID 15784690)
- [Zidovudine co-treated with Lamivudine] results in increased expression of CDK7 mRNA (PMID 15784690)
- [Zidovudine co-treated with Lamivudine] results in decreased expression of CDKN1A mRNA (PMID 15784690)
- [Zidovudine co-treated with Lamivudine] results in decreased expression of CDKN1B mRNA (PMID 15784690)
- [Zidovudine co-treated with Lamivudine] results in decreased expression of CDKN1C mRNA (PMID 15784690)
- [Zidovudine co-treated with Lamivudine] results in decreased expression of CDKN2C mRNA (PMID 15784690)
- [Zidovudine co-treated with Lamivudine] results in increased expression of COMT mRNA (PMID 15784690)
- DCK protein results in increased phosphorylation of and results in increased activity of Lamivudine (PMID 17530837)
- [Zidovudine co-treated with Lamivudine] results in increased expression of DDIT3 mRNA (PMID 15784690)
- [Zidovudine co-treated with Lamivudine] results in decreased expression of DHFR mRNA (PMID 15784690)
- coenzyme Q10 inhibits the reaction [Lamivudine results in increased secretion of EDN1 protein] (PMID 23640862)
- [Zidovudine co-treated with Lamivudine] results in increased expression of EIF4EBP1 mRNA (PMID 15784690)
- [Zidovudine co-treated with Lamivudine] results in increased expression of GARS1 mRNA (PMID 15784690)
- [Zidovudine co-treated with Lamivudine] results in decreased expression of GAS1 mRNA (PMID 15784690)
- [Zidovudine co-treated with Lamivudine] results in increased mutagenesis of GYPA gene (PMID 17358027)
- [Zidovudine co-treated with Lamivudine] results in increased expression of HAX1 mRNA (PMID 15784690)
- [Lamivudine co-treated with IFNA2 protein] results in increased expression of SLC6A4 mRNA (PMID 16476009)
- [Zidovudine co-treated with Lamivudine] results in increased expression of IL27RA mRNA (PMID 15784690)
- [Zidovudine co-treated with Lamivudine] results in increased expression of KCNG1 mRNA (PMID 15784690)
- [Zidovudine co-treated with Lamivudine] results in increased expression of KLF4 mRNA (PMID 15784690)
- [Zidovudine co-treated with Lamivudine] results in increased expression of KRT7 mRNA (PMID 15784690)
- [Zidovudine co-treated with Lamivudine] results in increased expression of KYNU mRNA (PMID 15784690)
- [Zidovudine co-treated with Lamivudine] results in increased expression of LAMB3 mRNA (PMID 15784690)
- [Zidovudine co-treated with Lamivudine] results in increased expression of MARS1 mRNA (PMID 15784690)
- [Zidovudine co-treated with Lamivudine] results in increased expression of MTHFD2 mRNA (PMID 15784690)
- [Zidovudine co-treated with Lamivudine] results in increased expression of NIBAN1 mRNA (PMID 15784690)
- coenzyme Q10 inhibits the reaction [Lamivudine results in decreased phosphorylation of NOS3 protein] (PMID 23640862)
- [Zidovudine co-treated with Lamivudine] results in increased expression of OGT mRNA (PMID 15784690)
- [Zidovudine co-treated with Lamivudine] results in increased expression of PCK2 mRNA (PMID 15784690)
- [Zidovudine co-treated with Lamivudine] results in increased expression of PSAT1 mRNA (PMID 15784690)
- [Zidovudine co-treated with Lamivudine] results in increased expression of RABEPK mRNA (PMID 15784690)
- [Zidovudine co-treated with Lamivudine] results in decreased expression of RBL1 mRNA (PMID 15784690)
- [Zidovudine co-treated with Lamivudine] results in decreased expression of RBL2 mRNA (PMID 15784690)
- [Zidovudine co-treated with Lamivudine] results in increased expression of RIPK2 mRNA (PMID 15784690)
- [Zidovudine co-treated with Lamivudine] results in increased expression of SLC1A4 mRNA (PMID 15784690)
- [Zidovudine co-treated with Lamivudine] results in increased expression of SLC1A5 mRNA (PMID 15784690)
- SLC22A1 protein results in increased uptake of Lamivudine (PMID 19141712)
- SLC22A2 protein results in increased uptake of Lamivudine (PMID 19141712)
- SLC22A3 protein results in increased uptake of Lamivudine (PMID 19141712)
- SLC25A19 protein affects the susceptibility to [Stavudine co-treated with Lamivudine co-treated with Indinavir] (PMID 15951836)
- SLC25A19 protein affects the susceptibility to [Zidovudine co-treated with Lamivudine co-treated with Indinavir] (PMID 15951836)
- Lamivudine inhibits the reaction [SLC28A1 protein results in increased transport of Uridine] (PMID 10772724)
- [Zidovudine co-treated with Lamivudine] results in increased expression of SLC31A1 mRNA (PMID 15784690)
- [Zidovudine co-treated with Lamivudine] results in increased expression of SLC3A2 mRNA (PMID 15784690)
- Lamivudine promotes the reaction [SLC6A4 protein results in increased uptake of Serotonin] (PMID 16476009)
- Lamivudine results in increased expression of and results in increased activity of SLC6A4 protein (PMID 16476009)
- [Zidovudine co-treated with Lamivudine] results in increased expression of STC2 mRNA (PMID 15784690)
- [Zidovudine co-treated with Lamivudine] results in increased expression of TCEA1 mRNA (PMID 15784690)
- [Zidovudine co-treated with Lamivudine] results in increased expression of TRIB3 mRNA (PMID 15784690)
- [Zidovudine co-treated with Lamivudine] results in decreased expression of TYMS mRNA (PMID 15784690)
- [Zidovudine co-treated with Lamivudine] results in decreased expression of TYRP1 mRNA (PMID 15784690)
- [Zidovudine co-treated with Lamivudine] results in increased expression of WARS1 mRNA (PMID 15784690)
- [Zidovudine co-treated with Lamivudine] results in increased expression of YARS1 mRNA (PMID 15784690)
